hNURF complex

Organism: Homo sapiens

Subunits
Nucleosome-remodeling factor subunit BPTF (BPTF, UniProt Q12830). Histone-binding component of NURF (nucleosome-remodeling factor), a complex which catalyzes ATP-dependent nucleosome sliding and facilitates transcription of chromatin. Specifically recognizes H3 tails trimethylated on 'Lys-4' (H3K4me3), which mark transcription start sites of virtually all active genes. May also regulate transcription through direct binding to DNA or transcription factors.
Histone-binding protein RBBP4 (RBBP4, UniProt Q09028). Core histone-binding subunit that may target chromatin assembly factors, chromatin remodeling factors and histone deacetylases to their histone substrates in a manner that is regulated by nucleosomal DNA. Component of several complexes which regulate chromatin metabolism. These include the chromatin assembly factor 1 (CAF-1) complex, which is required for chromatin assembly following DNA replication and DNA repair; the core histone deacetylase (HDAC) complex, which promotes histone deacetylation and consequent transcriptional repression; the nucleosome remodeling and histone deacetylase complex (the NuRD complex), which promotes transcriptional repression by histone deacetylation and nucleosome remodeling; the PRC2/EED-EZH2 complex, which promotes repression of homeotic genes during development; and the NURF (nucleosome remodeling factor) complex.
Histone-binding protein RBBP7 (RBBP7, UniProt Q16576). Core histone-binding subunit that may target chromatin remodeling factors, histone acetyltransferases and histone deacetylases to their histone substrates in a manner that is regulated by nucleosomal DNA. Component of several complexes which regulate chromatin metabolism. These include the type B histone acetyltransferase (HAT) complex, which is required for chromatin assembly following DNA replication; the core histone deacetylase (HDAC) complex, which promotes histone deacetylation and consequent transcriptional repression; the nucleosome remodeling and histone deacetylase complex (the NuRD complex), which promotes transcriptional repression by histone deacetylation and nucleosome remodeling; and the PRC2/EED-EZH2 complex, which promotes repression of homeotic genes during development; and the NURF (nucleosome remodeling factor) complex.
Probable global transcription activator SNF2L1 (SMARCA1, UniProt P28370), EC 3.6.4.-. Energy-transducing component of NURF (nucleosome-remodeling factor) and CERF (CECR2-containing-remodeling factor) complexes. Both complexes facilitate the perturbation of chromatin structure in an ATP-dependent manner. Potentiates neurite outgrowth. May be involved in brain development by regulating En-1 and En-2 expression. May be involved in the development of luteal cells.